Organism: Variovorax paradoxus (strain S110)

Sub-pathway: coproporphyrinogen-III from 5-aminolevulinate
Step 4 of 4: Uroporphyrinogen decarboxylase, gene hemE (Vapar_0727), UniProt C5CLI6, EC 4.1.1.37
  uroporphyrinogen III + 4 H(+) = coproporphyrinogen III + 4 CO2 [RHEA:19865]
  Location: Cytoplasm
  Function: Catalyzes the decarboxylation of four acetate groups of uroporphyrinogen-III to yield coproporphyrinogen-III.
  Evidence for the pathway: by sequence model

Sub-pathway: protoporphyrinogen-IX from coproporphyrinogen-III (O2 route)
Step 1 of 1: Oxygen-dependent coproporphyrinogen-III oxidase, gene hemF (Vapar_2685), UniProt C5CLQ3, EC 1.3.3.3
  coproporphyrinogen III + O2 + 2 H(+) = protoporphyrinogen IX + 2 CO2 + 2 H2O [RHEA:18257]
  Cofactors: a divalent metal cation
  Location: Cytoplasm
  Function: Involved in the heme biosynthesis. Catalyzes the aerobic oxidative decarboxylation of propionate groups of rings A and B of coproporphyrinogen-III to yield the vinyl groups in protoporphyrinogen-IX.
  Evidence for the pathway: by sequence model

Pathway: protoporphyrin-IX biosynthesis (porphyrin-containing compound metabolism) in Variovorax paradoxus (strain S110).
